Pathway: LPS lipid A biosynthesis
Organism: Syntrophus aciditrophicus (strain SB)

Class: Bacterial outer membrane biogenesis

Member: Lipid-A-disaccharide synthase, gene lpxB (SYNAS_22450), UniProt Q2LVL8, EC 2.4.1.182
  a lipid X + a UDP-2-N,3-O-bis[(3R)-3-hydroxyacyl]-alpha-D-glucosamine = a lipid A disaccharide + UDP + H(+) [RHEA:67828]
  Function: Condensation of UDP-2,3-diacylglucosamine and 2,3-diacylglucosamine-1-phosphate to form lipid A disaccharide, a precursor of lipid A, a phosphorylated glycolipid that anchors the lipopolysaccharide to the outer membrane of the cell.
  Evidence for the pathway: by sequence model
Member: UDP-3-O-acylglucosamine N-acyltransferase, gene lpxD (SYNAS_22480), UniProt Q2LVL5, EC 2.3.1.191
  a UDP-3-O-[(3R)-3-hydroxyacyl]-alpha-D-glucosamine + a (3R)-hydroxyacyl-[ACP] = a UDP-2-N,3-O-bis[(3R)-3-hydroxyacyl]-alpha-D-glucosamine + holo-[ACP] + H(+) [RHEA:53836]
  Evidence for the pathway: by sequence model
